# External NADH-ubiquinone oxidoreductase 1, mitochondrial (NDE1, YMR145C, UniProt P40215); also called External NADH dehydrogenase 1

Organism: Saccharomyces cerevisiae S288C
EC: 1.6.5.9
Location: Mitochondrion intermembrane space
General function: Involved in oxidoreductase activity
Specific function: External NADH dehydrogenase required for optimum cellular growth with a number of nonfermentable carbon sources, including ethanol. With NDE2, performes the mitochondrial oxidation of cytosolic NADH under these growth conditions. Regulates the mitochondrial glycerol-3-phosphate dehydrogenase, GUT2, also involved in cytosolic NADH oxydation

## Reactions
NADH + Ubiquinone-6 + hydron => NAD + Ubiquinol-6

## Pathways
Oxidative phosphorylation (PW002461); Oxidative phosphorylation (ec00190)

## Metabolites
Ubiquinone Q1; NAD; NADH; NAD(+); Ubiquinone-6; hydron; Ubiquinol-6

## Gene Ontology
Function: catalytic activity; binding; nucleoside binding; purine nucleoside binding; adenyl nucleotide binding; FAD or FADH2 binding; oxidoreductase activity
Process: metabolic process; oxidation reduction

## References
PMID 9169872, PMID 17322287, PMID 11502169, PMID 9696750, PMID 9733747, PMID 10781551, PMID 11713283, PMID 12032156, PMID 14562106, PMID 14576278